Pathway figure: Decoding the Mechanism of Shixiao Powder in Treating Coronary Heart Disease Based on Network Pharmacology and Molecular Docking
Paper: Decoding the Mechanism of Shixiao Powder in Treating Coronary Heart Disease Based on Network Pharmacology and Molecular Docking. Zuo-min Jiang, et al. Evid Based Complement Alternat Med. 2022;2022:3756668. PMC9279019, F1

Caption: Flowchart of exploring the mechanism of PH-WLZ in treating CHD. The active ingredients of PH-WLZ and their potential targets were predicted from different databases. The relevant targets of CHD were collected from four different databases. The intersections of the active ingredient targets and disease targets were regarded as common targets. The pivotal active ingredients were obtained through a common target-active ingredients network analysis. The overlapping pathways were obtained through pathway enrichment analysis of the disease targets and common targets. We used the CytoHubba plugin to select hub genes in the common targets. Finally, the pivotal active ingredients, overlapping pathways, and hub genes were analyzed to explore the mechanisms of PH-WLZ in treating CHD. The one-way arrow indicates the relationship of progressive research paths, and the two-way arrow indicates the relationship of intersections.
